Drug: Irinotecan hydrochloride (USP)
KEGG drug D01061
Also called: Irinotecan hydrochloride hydrate (JP18); Irinotecan hydrochloride trihydrate; CPT 11; CPT-11; Campto (TN); Camptosar (TN); Onivyde (TN)

[Properties]
  Formula: C33H38N4O6. 3H2O. HCl
  Exact mass: 676.2875
  Mol weight: 677.18

[Efficacy]
  Antineoplastic, Topoisomerase I inhibitor

[Diseases]
  Adenocarcinoma of the pancreas
  Carcinoma of the colon or rectum

[Targets]
  TOP1

[Metabolism]
  Enzyme: CES; CYP3A4, UGT1A1

[Class]
  Antineoplastic
  DG01529  Topoisomerase inhibitor
  DG01526  Topoisomerase I inhibitor
  Metabolizing enzyme substrate
  DG01633  CYP3A/CYP3A4 substrate
  DG02913  CYP3A4 substrate
  DG02970  CES substrate
  DG02924  UGT substrate
  DG03183  UGT1A1 substrate

[Products]
  IRINOTECAN HYDROCHLOIDE (BluePoint Laboratories), IRINOTECAN HYDROCHLOIDE (Gland Pharma Limited), IRINOTECAN HYDROCHLOIDE (Xiromed LLC), IRINOTECAN HYDROCHLORIDE (Actavis Pharma), IRINOTECAN HYDROCHLORIDE (Actavis Pharma), IRINOTECAN HYDROCHLORIDE (Apotex Corp.), IRINOTECAN HYDROCHLORIDE (Areva Pharmaceuticals), IRINOTECAN HYDROCHLORIDE (Areva Pharmaceuticals), IRINOTECAN HYDROCHLORIDE (Armas Pharmaceuticals), IRINOTECAN HYDROCHLORIDE (Armas Pharmaceuticals), IRINOTECAN HYDROCHLORIDE (Armas Pharmaceuticals), IRINOTECAN HYDROCHLORIDE (AuroMedics Pharma LLC), IRINOTECAN HYDROCHLORIDE (Fresenius Kabi USA), IRINOTECAN HYDROCHLORIDE (Hikma Pharmaceuticals USA), IRINOTECAN HYDROCHLORIDE (Hikma Pharmaceuticals USA), IRINOTECAN HYDROCHLORIDE (Hospira), IRINOTECAN HYDROCHLORIDE (Ingenus Pharmaceuticals), IRINOTECAN HYDROCHLORIDE (Northstar Rx LLC), IRINOTECAN HYDROCHLORIDE (Qilu Pharmaceutical), IRINOTECAN HYDROCHLORIDE (Sagent Pharmaceuticals)

[Classification]
  Anatomical Therapeutic Chemical (ATC) classification > L ANTINEOPLASTIC AND IMMUNOMODULATING AGENTS > L01 ANTINEOPLASTIC AGENTS > L01C PLANT ALKALOIDS AND OTHER NATURAL PRODUCTS > L01CE Topoisomerase 1 (TOP1) inhibitors > L01CE02 Irinotecan
  USP drug classification > Antineoplastics > Molecular Target Inhibitors > Topoisomerase Inhibitors > Irinotecan
  Therapeutic category of drugs in Japan > 4  Agents affecting cellular function > 42  Antineoplastics > 424  Plant extract preparations > 4240  Plant extract preparations
  Drug groups > Antineoplastic > DG01529  Topoisomerase inhibitor > DG01526  Topoisomerase I inhibitor > DG00726  Irinotecan
  Drug groups > Metabolizing enzyme substrate > DG01633  CYP3A/CYP3A4 substrate > DG02913  CYP3A4 substrate > DG00726  Irinotecan
  Drug groups > Metabolizing enzyme substrate > DG02970  CES substrate > DG00726  Irinotecan
  Drug groups > Metabolizing enzyme substrate > DG02924  UGT substrate > DG03183  UGT1A1 substrate > DG00726  Irinotecan
  Target-based classification of drugs > Enzymes > Isomerases (EC5) > DNA topoisomerase > TOP1
  Drugs listed in the Japanese Pharmacopoeia > Chemicals
  New drug approvals in Europe [br08329.html] > European public assessment reports (EPAR) authorised medicine
  Drug metabolizing enzymes and transporters [br08309.html] > Drug metabolizing enzymes
  Pharmacogenomic biomarkers [br08341.html] > Polymorphisms and mutations affecting drug response

[Comment]
  Camptothecin derivative
  Irinotecan forms cleavable complex with DNA and inhibit DNA synthesis.
  Active form of prodrug: SN-38
  Therapeutic category: 4240
  ATC code: L01CE02
  Chemical structure group: DG00726
  Product (DG00726): D01061<JP/US>

[Cross-references]
  CAS: 136572-09-3
  PubChem: 7848124
  LigandBox: D01061
